Reaction: NAD+ + Nicotinamide + acetylated Histone H3-peptide <-> NAD+ + Nicotinamide + acetylated Histone H3-peptide (SABIO-RK)

Plasmodium falciparum: protein acetyllysine N-acetyltransferase (EC 2.3.1.286), PF3D7_0617900 (C6KT19), Sir2A (Q8IE47). Source: Plasmodium falciparum Sir2 is an NAD+-dependent deacetylase and an acetyllysine-dependent and acetyllysine-independent NAD+ glycohydrolase (PMID 18729382).
  acetylated Histone H3-peptide + Nicotinamide + NAD+ => acetylated Histone H3-peptide + NAD+ + Nicotinamide; rate law Michaelis-Menten; recombinant; 30 °C; concentration(NAD+) 0.0004 M, kcat 0.025 ± 0.001 s^-1, concentration(acetylated Histone H3-peptide) 0.0002 M, Km(Nicotinamide) 6.1e-05 ± 5e-06 M, concentration(unknown compound) 5e-07 M, concentration(Nicotinamide) 0 to 0.0008 M